A drug

Properties
* Formula: C147H238N44O42S
* Exact mass: 3323.7561
* Mol weight: 3325.80
* Type: Peptide
* Sequence: HSDAVFTDNY TRLRKQMAVK KYLNSILN

Efficacy
* Vasoconstrictor

The drug described above: Aviptadil (USAN)
KEGG drug D12127

Comment
* Treatment of patients with respiratory failure associated with critical coronavirus disease 2019 (COVID-19)
* Vasoactive intestinal peptide

Cross-references
* CAS: 40077-57-4
* PubChem: 497620540
